Pathway figure: Iron overload activates the AKT/mTORC1 signalling pathway and inhibits TFEB expression, thereby inhibiting autophagy-mediated degradation of misfolded Alpha-syn and leading to neuronal death
Paper: The interplay of iron, oxidative stress, and α-synuclein in Parkinson’s disease progression. Yan Chen, et al. Mol Med. 2025;31(NA). PMC12034127, F3
Possible Homo sapiens genes, matched automatically to the figure's text: TF, IGF2, TFEB

Caption: Iron overload activates the AKT/mTORC1 signalling pathway and inhibits TFEB expression, thereby inhibiting autophagy-mediated degradation of misfolded α-syn and leading to neuronal death. Iron overload suppresses IGF2 and ZFP27, which decreased LC3 expression and further impairs autophagy. Iron overload in lysosomes impairs autophagy
